Pathway figure: Beta adrenergic receptor signaling pathway
Paper: The Impact of Beta Blockers on Survival in Cancer Patients: A Systematic Review and Meta-Analysis. Alisha E. Sharma, et al. Cancers (Basel). 2025 Apr;17(8). PMC12026060, F1
Possible Homo sapiens genes, matched automatically to the figure's text: SUCLG2, GNB1, GNB2, GNB3, GNB4, GNB5, ATP8A2, APRT, MFAP1, ALDH7A1, PDE2A, PDE9A, PDE10A, PDE11A, PDE1A, PDE1B, PDE1C, PDE3A, PDE3B, PDE4A, PDE4B, PDE4C, PDE4D, PDE6A, PDE6B, PDE6C, PDE7A, PDE7B, PDE8A, PDE8B, CAMP

Caption: Beta adrenergic receptor signaling pathway. Legend: ATP, adenosine triphosphate; cAMP, cyclic adenosine monophosphate; PDE, phosphodiesterase; PKA, protein kinase A; Gαs, G-alpha subunit; Gβ/γ, G-beta/gamma subunits; β1, β2, β3, beta-adrenergic receptors
